Organism: Rattus norvegicus

Ligands in cell-cell communication lists:
- A2m (Alpha-2-macroglobulin): listed by ConnectomeDB2025; inferred from the human pair; PMID 10652313, 12194978, 1702392
- Adamts1 (A disintegrin and metalloproteinase with thrombospondin motifs 1): listed by ConnectomeDB2025; inferred from the human pair; PMID 36028175
- Apoc3 (Apolipoprotein C-III): listed by ConnectomeDB2025; inferred from the human pair; PMID 27400128
- Apoe (Apolipoprotein E): listed by ConnectomeDB2025; inferred from the human pair; PMID 22622580, 2779654, 31677479
- App (Amyloid-beta precursor protein): listed by ConnectomeDB2025; inferred from the human pair; PMID 12212791, 7543026
- C1qa (Complement C1q subcomponent subunit A): listed by ConnectomeDB2025; inferred from the human pair; PMID 11560994
- C1qb (Complement C1q subcomponent subunit B): listed by ConnectomeDB2025; inferred from the human pair; PMID 11560994
- C3 (Complement C3): listed by ConnectomeDB2025; inferred from the human pair; PMID 10608878
- C4bpa (C4b-binding protein alpha chain): listed by ConnectomeDB2025; inferred from the human pair; PMID 11705989
- Calr (Calreticulin): listed by ConnectomeDB2025; inferred from the human pair; PMID 16239148, 22045000, 22234309
- Ccn1 (CCN family member 1): listed by ConnectomeDB2025; inferred from the human pair; PMID 22363611
- Ccn2 (CCN family member 2): listed by ConnectomeDB2025; inferred from the human pair; PMID 14585398
- Cemip: listed by ConnectomeDB2025; inferred from the human pair; PMID 36028175
- F8: listed by ConnectomeDB2025; inferred from the human pair; PMID 12522143
- F9 (Coagulation factor IX): listed by ConnectomeDB2025; inferred from the human pair; PMID 12522212
- Hgfac: listed by ConnectomeDB2025; inferred from the human pair; PMID 36028175
- Hmgb1 (High mobility group protein B1): listed by ConnectomeDB2025; inferred from the human pair; PMID 36028175
- Hmgb2 (High mobility group protein B2): listed by ConnectomeDB2025; inferred from the human pair; PMID 36028175
- Hpx (Hemopexin): listed by ConnectomeDB2025; inferred from the human pair; PMID 15947085
- Hsp90aa1 (Heat shock protein HSP 90-alpha): listed by ConnectomeDB2025; inferred from the human pair; PMID 11290339, 31273033
- Hsp90b1 (Endoplasmin): listed by ConnectomeDB2025; inferred from the human pair; PMID 11248808, 11290339
- Hspa1a (Heat shock 70 kDa protein 1A): listed by ConnectomeDB2025; inferred from the human pair; PMID 11290339
- Hspa4 (Heat shock 70 kDa protein 4): listed by ConnectomeDB2025; inferred from the human pair; PMID 27925208
- Igfbp7: listed by ConnectomeDB2025; inferred from the human pair; PMID 36028175
- Lif (Leukemia inhibitory factor): listed by ConnectomeDB2025; inferred from the human pair; PMID 36028175
- Lipc (Hepatic triacylglycerol lipase): listed by ConnectomeDB2025; inferred from the human pair; PMID 7721852
- Lpl (Lipoprotein lipase): listed by ConnectomeDB2025; inferred from the human pair; PMID 1281473, 7510694, 7989348
- Lrpap1 (Alpha-2-macroglobulin receptor-associated protein): listed by ConnectomeDB2025; PMID 1374383, 1718973
- Ltf: listed by ConnectomeDB2025; inferred from the human pair; PMID 1464627, 15178744
- Mbl2 (Mannose-binding protein C): listed by ConnectomeDB2025; inferred from the human pair; PMID 11560994, 21054788
- Mdk (Midkine): listed by ConnectomeDB2025; inferred from the human pair; PMID 10772929
- Mmp1 (Interstitial collagenase (Fragment)): listed by ConnectomeDB2025; inferred from the human pair; PMID 32694578, 32702237
- Mmp13 (Collagenase 3 (Fragment)): listed by ConnectomeDB2025; PMID 10514495, 32694578
- Mmp9 (Matrix metalloproteinase-9): listed by ConnectomeDB2025; inferred from the human pair; PMID 11279011
- Pdgfb (Platelet-derived growth factor subunit B (Fragment)): listed by ConnectomeDB2025; inferred from the human pair; PMID 11854294
- Pf4 (Platelet factor 4): listed by ConnectomeDB2025; inferred from the human pair; PMID 19605848
- Plat (Tissue-type plasminogen activator): listed by ConnectomeDB2025; inferred from the human pair; PMID 1502153
- Plau (Urokinase-type plasminogen activator): listed by ConnectomeDB2025; inferred from the human pair; PMID 10896774, 8490961
- Plaur (Urokinase plasminogen activator surface receptor): listed by ConnectomeDB2025; inferred from the human pair; PMID 10896774
- Psap (Prosaposin): listed by ConnectomeDB2025; inferred from the human pair; PMID 9707421
- Serpina1 (Alpha-1-antiproteinase): listed by ConnectomeDB2025; inferred from the human pair; PMID 8626456
- Serpinc1: listed by ConnectomeDB2025; inferred from the human pair; PMID 8626456
- Serpind1 (Heparin cofactor 2): listed by ConnectomeDB2025; inferred from the human pair; PMID 8626456
- Serpine1 (Plasminogen activator inhibitor 1): listed by ConnectomeDB2025; inferred from the human pair; PMID 10896774, 15001579, 31792055, 8626514
- Serpine2 (Glia-derived nexin): listed by ConnectomeDB2025; inferred from the human pair; PMID 14596620
- Serping1 (Plasma protease C1 inhibitor): listed by ConnectomeDB2025; inferred from the human pair; PMID 9388254
- Sftpa1 (Pulmonary surfactant-associated protein A): listed by ConnectomeDB2025; inferred from the human pair; PMID 14531999
- Sftpd (Pulmonary surfactant-associated protein D): listed by ConnectomeDB2025; inferred from the human pair; PMID 14531999
- Slit2 (Slit homolog 2 protein (Fragment)): listed by ConnectomeDB2025; inferred from the human pair; PMID 36028175
- Sparc (SPARC): listed by ConnectomeDB2025; inferred from the human pair; PMID 36028175
- Tfpi (Tissue factor pathway inhibitor): listed by ConnectomeDB2025; inferred from the human pair; PMID 8824219
- Thbs1: listed by ConnectomeDB2025; inferred from the human pair; PMID 14991768, 7775583, 9045712
- Timp1 (Metalloproteinase inhibitor 1): listed by ConnectomeDB2025; inferred from the human pair; PMID 11279011, 32702237
- Timp3 (Metalloproteinase inhibitor 3): listed by ConnectomeDB2025; inferred from the human pair; PMID 32694578
- Tnfaip6: listed by ConnectomeDB2025; inferred from the human pair; PMID 36028175
- Vwf (von Willebrand factor (Fragment)): listed by ConnectomeDB2025; inferred from the human pair; PMID 22234691

Receptor: Lrp1
Protein name: Prolow-density lipoprotein receptor-related protein 1